Secondary metabolite biosynthesis in Penicillium oxalicum (strain 114-2 / CGMCC 5302) (Penicillium decumbens) (part 2 of 2)

Class: Secondary metabolite biosynthesis

Member: Hydroxylase/desaturase poxK, gene poxK, UniProt S7ZFL4, EC 1.-.-.-
  Function: Hydroxylase/desaturase; part of the gene cluster that mediates the biosynthesis of oxaleimides, cytotoxic compounds containing an unusual disubstituted succinimide moiety (PubMed:28365998). The first step of the pathway is provided by the HR-PKS poxF that serves in a new mode of collaborative biosynthesis with the PKS-NRPS poxE, by providing the olefin containing amino acid substrate via the synthesis of an ACP-bound dec-4-enoate (PubMed:28365998). The cytochrome P450 monooxygenase poxM-catalyzed oxidation at the alpha-position creates the enzyme-bound 2-hydroxydec-4-enoyl-ACP thioester, which may be prone to spontaneous hydrolysis to yield 2-hydroxydec-4-enoic acid due to increased electrophilicity of the carbonyl (PubMed:28365998). 2-hydroxydec-4-enoic acid can then be further oxidized by poxM to yield the alpha-ketoacid 2-oxodec-4-enoicacid, which is reductively aminated by the aminotransferase poxL to yield (S,E)-2-aminodec-4-enoic acid (PubMed:28365998). The Hybrid PKS-NRPS synthetase poxE then performs condensation between the octaketide product of its PKS modules and the amino group of (S,E)-2-aminodec-4-enoic acid which is activated and incorporated by the adenylation domain (PubMed:28365998). The resulting aminoacyl product can be cyclized by the Diels-Alderase PoxQ and reductively released by the reductive (R) domain of poxE to yield an aldehyde intermediate (Probable) (PubMed:28365998). The released aldehyde is then substrate for a Knoevenagel condensation by the hydrolyase poxO followed by an oxidation at the 5-position of the pyrrolidone ring (PubMed:28365998). The presence of the olefin from the amino acid building block allows for migration of the substituted allyl group to occur (PubMed:28365998). This allylic transposition reaction takes place in a conjugate addition, semipinacol-like fashion to yield a succinimide intermediate (PubMed:28365998). Iterative two-electron oxidations of the C7 methyl of the succinimide intermediate to the carboxylic acid can be catalyzed by one of two remaining cytochrome P450 monooxygenasess poxC or poxD to yield oxaleimide A (PubMed:28365998). Subsequent oxidation yields the maleimide scaffold oxaleimide I (PubMed:28365998). Both oxaleimide A and oxaleimide I can undergo oxidative modifications in the decalin ring to yield the series of products oxaleimides B to H (PubMed:28365998).
  Evidence for the pathway: curator inference (PMID:28365998)
Member: Aminotransferase poxL, gene poxL, UniProt S7ZEI5, EC 2.6.1.-
  Cofactors: pyridoxal 5'-phosphate
  Function: Aminotransferase; part of the gene cluster that mediates the biosynthesis of oxaleimides, cytotoxic compounds containing an unusual disubstituted succinimide moiety (PubMed:28365998). The first step of the pathway is provided by the HR-PKS poxF that serves in a new mode of collaborative biosynthesis with the PKS-NRPS poxE, by providing the olefin containing amino acid substrate via the synthesis of an ACP-bound dec-4-enoate (PubMed:28365998). The cytochrome P450 monooxygenase poxM-catalyzed oxidation at the alpha-position creates the enzyme-bound 2-hydroxydec-4-enoyl-ACP thioester, which may be prone to spontaneous hydrolysis to yield 2-hydroxydec-4-enoic acid due to increased electrophilicity of the carbonyl (PubMed:28365998). 2-hydroxydec-4-enoic acid can then be further oxidized by poxM to yield the alpha-ketoacid 2-oxodec-4-enoicacid, which is reductively aminated by the aminotransferase poxL to yield (S,E)-2-aminodec-4-enoic acid (PubMed:28365998). The Hybrid PKS-NRPS synthetase poxE then performs condensation between the octaketide product of its PKS modules and the amino group of (S,E)-2-aminodec-4-enoic acid which is activated and incorporated by the adenylation domain (PubMed:28365998). The resulting aminoacyl product can be cyclized by the Diels-Alderase PoxQ and reductively released by the reductive (R) domain of poxE to yield an aldehyde intermediate (Probable) (PubMed:28365998). The released aldehyde is then substrate for a Knoevenagel condensation by the hydrolyase poxO followed by an oxidation at the 5-position of the pyrrolidone ring (PubMed:28365998). The presence of the olefin from the amino acid building block allows for migration of the substituted allyl group to occur (PubMed:28365998). This allylic transposition reaction takes place in a conjugate addition, semipinacol-like fashion to yield a succinimide intermediate (PubMed:28365998). Iterative two-electron oxidations of the C7 methyl of the succinimide intermediate to the carboxylic acid can be catalyzed by one of two remaining cytochrome P450 monooxygenasess poxC or poxD to yield oxaleimide A (PubMed:28365998). Subsequent oxidation yields the maleimide scaffold oxaleimide I (PubMed:28365998). Both oxaleimide A and oxaleimide I can undergo oxidative modifications in the decalin ring to yield the series of products oxaleimides B to H (PubMed:28365998).
  Evidence for the pathway: experimental (PMID:28365998)
Member: Cytochrome P450 monooxygenase poxM, gene poxM, UniProt S7ZK63, EC 1.-.-.-
  Cofactors: heme
  Location: Membrane; Single-pass membrane protein
  Function: Cytochrome P450 monooxygenase; part of the gene cluster that mediates the biosynthesis of oxaleimides, cytotoxic compounds containing an unusual disubstituted succinimide moiety (PubMed:28365998). The first step of the pathway is provided by the HR-PKS poxF that serves in a new mode of collaborative biosynthesis with the PKS-NRPS poxE, by providing the olefin containing amino acid substrate via the synthesis of an ACP-bound dec-4-enoate (PubMed:28365998). The cytochrome P450 monooxygenase poxM-catalyzed oxidation at the alpha-position creates the enzyme-bound 2-hydroxydec-4-enoyl-ACP thioester, which may be prone to spontaneous hydrolysis to yield 2-hydroxydec-4-enoic acid due to increased electrophilicity of the carbonyl (PubMed:28365998). 2-hydroxydec-4-enoic acid can then be further oxidized by poxM to yield the alpha-ketoacid 2-oxodec-4-enoicacid, which is reductively aminated by the aminotransferase poxL to yield (S,E)-2-aminodec-4-enoic acid (PubMed:28365998). The Hybrid PKS-NRPS synthetase poxE then performs condensation between the octaketide product of its PKS modules and the amino group of (S,E)-2-aminodec-4-enoic acid which is activated and incorporated by the adenylation domain (PubMed:28365998). The resulting aminoacyl product can be cyclized by the Diels-Alderase PoxQ and reductively released by the reductive (R) domain of poxE to yield an aldehyde intermediate (Probable) (PubMed:28365998). The released aldehyde is then substrate for a Knoevenagel condensation by the hydrolyase poxO followed by an oxidation at the 5-position of the pyrrolidone ring (PubMed:28365998). The presence of the olefin from the amino acid building block allows for migration of the substituted allyl group to occur (PubMed:28365998). This allylic transposition reaction takes place in a conjugate addition, semipinacol-like fashion to yield a succinimide intermediate (PubMed:28365998). Iterative two-electron oxidations of the C7 methyl of the succinimide intermediate to the carboxylic acid can be catalyzed by one of two remaining cytochrome P450 monooxygenasess poxC or poxD to yield oxaleimide A (PubMed:28365998). Subsequent oxidation yields the maleimide scaffold oxaleimide I (PubMed:28365998). Both oxaleimide A and oxaleimide I can undergo oxidative modifications in the decalin ring to yield the series of products oxaleimides B to H (PubMed:28365998).
  Evidence for the pathway: experimental (PMID:28365998)
Member: Oxaleimides biosynthesis cluster protein N, gene poxN, UniProt S8B3I8
  Location: Membrane; Multi-pass membrane protein
  Function: Part of the gene cluster that mediates the biosynthesis of oxaleimides, cytotoxic compounds containing an unusual disubstituted succinimide moiety (PubMed:28365998). The first step of the pathway is provided by the HR-PKS poxF that serves in a new mode of collaborative biosynthesis with the PKS-NRPS poxE, by providing the olefin containing amino acid substrate via the synthesis of an ACP-bound dec-4-enoate (PubMed:28365998). The cytochrome P450 monooxygenase poxM-catalyzed oxidation at the alpha-position creates the enzyme-bound 2-hydroxydec-4-enoyl-ACP thioester, which may be prone to spontaneous hydrolysis to yield 2-hydroxydec-4-enoic acid due to increased electrophilicity of the carbonyl (PubMed:28365998). 2-hydroxydec-4-enoic acid can then be further oxidized by poxM to yield the alpha-ketoacid 2-oxodec-4-enoicacid, which is reductively aminated by the aminotransferase poxL to yield (S,E)-2-aminodec-4-enoic acid (PubMed:28365998). The Hybrid PKS-NRPS synthetase poxE then performs condensation between the octaketide product of its PKS modules and the amino group of (S,E)-2-aminodec-4-enoic acid which is activated and incorporated by the adenylation domain (PubMed:28365998). The resulting aminoacyl product can be cyclized by the Diels-Alderase PoxQ and reductively released by the reductive (R) domain of poxE to yield an aldehyde intermediate (Probable) (PubMed:28365998). The released aldehyde is then substrate for a Knoevenagel condensation by the hydrolyase poxO followed by an oxidation at the 5-position of the pyrrolidone ring (PubMed:28365998). The presence of the olefin from the amino acid building block allows for migration of the substituted allyl group to occur (PubMed:28365998). This allylic transposition reaction takes place in a conjugate addition, semipinacol-like fashion to yield a succinimide intermediate (PubMed:28365998). Iterative two-electron oxidations of the C7 methyl of the succinimide intermediate to the carboxylic acid can be catalyzed by one of two remaining cytochrome P450 monooxygenasess poxC or poxD to yield oxaleimide A (PubMed:28365998). Subsequent oxidation yields the maleimide scaffold oxaleimide I (PubMed:28365998). Both oxaleimide A and oxaleimide I can undergo oxidative modifications in the decalin ring to yield the series of products oxaleimides B to H (PubMed:28365998).
  Evidence for the pathway: curator inference (PMID:28365998)
Member: Hydrolyase poxO, gene poxO, UniProt S8ASK9, EC 3.7.1.-
  Function: Hydrolyase; part of the gene cluster that mediates the biosynthesis of oxaleimides, cytotoxic compounds containing an unusual disubstituted succinimide moiety (PubMed:28365998). The first step of the pathway is provided by the HR-PKS poxF that serves in a new mode of collaborative biosynthesis with the PKS-NRPS poxE, by providing the olefin containing amino acid substrate via the synthesis of an ACP-bound dec-4-enoate (PubMed:28365998). The cytochrome P450 monooxygenase poxM-catalyzed oxidation at the alpha-position creates the enzyme-bound 2-hydroxydec-4-enoyl-ACP thioester, which may be prone to spontaneous hydrolysis to yield 2-hydroxydec-4-enoic acid due to increased electrophilicity of the carbonyl (PubMed:28365998). 2-hydroxydec-4-enoic acid can then be further oxidized by poxM to yield the alpha-ketoacid 2-oxodec-4-enoicacid, which is reductively aminated by the aminotransferase poxL to yield (S,E)-2-aminodec-4-enoic acid (PubMed:28365998). The Hybrid PKS-NRPS synthetase poxE then performs condensation between the octaketide product of its PKS modules and the amino group of (S,E)-2-aminodec-4-enoic acid which is activated and incorporated by the adenylation domain (PubMed:28365998). The resulting aminoacyl product can be cyclized by the Diels-Alderase PoxQ and reductively released by the reductive (R) domain of poxE to yield an aldehyde intermediate (Probable) (PubMed:28365998). The released aldehyde is then substrate for a Knoevenagel condensation by the hydrolyase poxO followed by an oxidation at the 5-position of the pyrrolidone ring (PubMed:28365998). The presence of the olefin from the amino acid building block allows for migration of the substituted allyl group to occur (PubMed:28365998). This allylic transposition reaction takes place in a conjugate addition, semipinacol-like fashion to yield a succinimide intermediate (PubMed:28365998). Iterative two-electron oxidations of the C7 methyl of the succinimide intermediate to the carboxylic acid can be catalyzed by one of two remaining cytochrome P450 monooxygenasess poxC or poxD to yield oxaleimide A (PubMed:28365998). Subsequent oxidation yields the maleimide scaffold oxaleimide I (PubMed:28365998). Both oxaleimide A and oxaleimide I can undergo oxidative modifications in the decalin ring to yield the series of products oxaleimides B to H (PubMed:28365998).
  Evidence for the pathway: experimental (PMID:28365998)
Member: Trans-enoyl reductase poxP, gene poxP, UniProt S7ZFL7, EC 1.-.-.-
  Function: Trans-enoyl reductase; part of the gene cluster that mediates the biosynthesis of oxaleimides, cytotoxic compounds containing an unusual disubstituted succinimide moiety (PubMed:28365998). The first step of the pathway is provided by the HR-PKS poxF that serves in a new mode of collaborative biosynthesis with the PKS-NRPS poxE, by providing the olefin containing amino acid substrate via the synthesis of an ACP-bound dec-4-enoate (PubMed:28365998). The cytochrome P450 monooxygenase poxM-catalyzed oxidation at the alpha-position creates the enzyme-bound 2-hydroxydec-4-enoyl-ACP thioester, which may be prone to spontaneous hydrolysis to yield 2-hydroxydec-4-enoic acid due to increased electrophilicity of the carbonyl (PubMed:28365998). 2-hydroxydec-4-enoic acid can then be further oxidized by poxM to yield the alpha-ketoacid 2-oxodec-4-enoicacid, which is reductively aminated by the aminotransferase poxL to yield (S,E)-2-aminodec-4-enoic acid (PubMed:28365998). The Hybrid PKS-NRPS synthetase poxE then performs condensation between the octaketide product of its PKS modules and the amino group of (S,E)-2-aminodec-4-enoic acid which is activated and incorporated by the adenylation domain (PubMed:28365998). The resulting aminoacyl product can be cyclized by the Diels-Alderase PoxQ and reductively released by the reductive (R) domain of poxE to yield an aldehyde intermediate (Probable) (PubMed:28365998). The released aldehyde is then substrate for a Knoevenagel condensation by the hydrolyase poxO followed by an oxidation at the 5-position of the pyrrolidone ring (PubMed:28365998). The presence of the olefin from the amino acid building block allows for migration of the substituted allyl group to occur (PubMed:28365998). This allylic transposition reaction takes place in a conjugate addition, semipinacol-like fashion to yield a succinimide intermediate (PubMed:28365998). Iterative two-electron oxidations of the C7 methyl of the succinimide intermediate to the carboxylic acid can be catalyzed by one of two remaining cytochrome P450 monooxygenasess poxC or poxD to yield oxaleimide A (PubMed:28365998). Subsequent oxidation yields the maleimide scaffold oxaleimide I (PubMed:28365998). Both oxaleimide A and oxaleimide I can undergo oxidative modifications in the decalin ring to yield the series of products oxaleimides B to H (PubMed:28365998).
  Evidence for the pathway: curator inference (PMID:28365998)
Member: Diels-Alderase poxQ, gene poxQ, UniProt S7ZEJ0, EC 5.5.1.-
  Function: Diels-Alderase; part of the gene cluster that mediates the biosynthesis of oxaleimides, cytotoxic compounds containing an unusual disubstituted succinimide moiety (PubMed:28365998). The first step of the pathway is provided by the HR-PKS poxF that serves in a new mode of collaborative biosynthesis with the PKS-NRPS poxE, by providing the olefin containing amino acid substrate via the synthesis of an ACP-bound dec-4-enoate (PubMed:28365998). The cytochrome P450 monooxygenase poxM-catalyzed oxidation at the alpha-position creates the enzyme-bound 2-hydroxydec-4-enoyl-ACP thioester, which may be prone to spontaneous hydrolysis to yield 2-hydroxydec-4-enoic acid due to increased electrophilicity of the carbonyl (PubMed:28365998). 2-hydroxydec-4-enoic acid can then be further oxidized by poxM to yield the alpha-ketoacid 2-oxodec-4-enoicacid, which is reductively aminated by the aminotransferase poxL to yield (S,E)-2-aminodec-4-enoic acid (PubMed:28365998). The Hybrid PKS-NRPS synthetase poxE then performs condensation between the octaketide product of its PKS modules and the amino group of (S,E)-2-aminodec-4-enoic acid which is activated and incorporated by the adenylation domain (PubMed:28365998). The resulting aminoacyl product can be cyclized by the Diels-Alderase PoxQ and reductively released by the reductive (R) domain of poxE to yield an aldehyde intermediate (Probable) (PubMed:28365998). The released aldehyde is then substrate for a Knoevenagel condensation by the hydrolyase poxO followed by an oxidation at the 5-position of the pyrrolidone ring (PubMed:28365998). The presence of the olefin from the amino acid building block allows for migration of the substituted allyl group to occur (PubMed:28365998). This allylic transposition reaction takes place in a conjugate addition, semipinacol-like fashion to yield a succinimide intermediate (PubMed:28365998). Iterative two-electron oxidations of the C7 methyl of the succinimide intermediate to the carboxylic acid can be catalyzed by one of two remaining cytochrome P450 monooxygenasess poxC or poxD to yield oxaleimide A (PubMed:28365998). Subsequent oxidation yields the maleimide scaffold oxaleimide I (PubMed:28365998). Both oxaleimide A and oxaleimide I can undergo oxidative modifications in the decalin ring to yield the series of products oxaleimides B to H (PubMed:28365998).
  Evidence for the pathway: curator inference (PMID:28365998)
